MNXR170019: reaction in the MetaNetX namespace

Reaction: reduced [NADPH--hemoprotein reductase] + O2 + lathosterol = oxidized [NADPH--hemoprotein reductase] + 5alpha-cholestan-7-oxo-3beta-ol + H2O
Not balanced or not checked.

The same reaction in each source database:
- Rhea 53252: lathosterol + reduced [NADPH--hemoprotein reductase] + O2 = 5alpha-cholestan-7-oxo-3beta-ol + oxidized [NADPH--hemoprotein reductase] + H2O + H(+)
